Regulon: LexA regulon
Species: Polaromonas naphthalenivorans CJ2
Database: RegPrecise 3
Biological process: SOS response
Effector: DNA damage
Regulator family: LexA
Regulator locus tag: Pnap_1918
Regulog: LexA - Comamonadaceae
Regulator type: Transcription factor
Regulation mode: repressor
Size: 9 genes in 4 operons
Method: comparative genomics reconstruction; positions are relative to the first gene's start codon

Regulated operons:
Operon lexA
  Sites: AGCTGTATAAAAATGCAGTT at -103 (score 5.5); TACTGGATATTCATACAGTC at -84 (score 5.9)
  lexA (Pnap_1918): SOS-response repressor and protease LexA (EC 3.4.21.88)
Operon parE-yjbJ-parC
  Site: AACTGTATGTTTGTACAGGT at -64 (score 5.4)
  parE (Pnap_1199): Topoisomerase IV subunit B (EC 5.99.1.-)
  yjbJ (Pnap_1200): Conserved hypothetical protein, similar to lytic transglycosylase
  parC (Pnap_1201): Topoisomerase IV subunit A (EC 5.99.1.-)
Operon imuA-imuB-dnaE2
  Site: TACTGGTTATTCATACAGTA at -33 (score 6)
  imuA (Pnap_4894): Predicted RecA/RadA recombinase
  imuB (Pnap_4895): DNA polymerase-like protein PA0670
  dnaE2 (Pnap_4896): DNA polymerase III alpha subunit (EC 2.7.7.7)
Operon recA-recX
  Site: TACTGTTCATGCACCCAGTA at -102 (score 4.4)
  recA (Pnap_3956): Recombinase A
  recX (Pnap_3955): Regulatory protein RecX
